PAK3: innate immunity interactions
Curated in InnateDB. Organism: Homo sapiens.

- CDC42 physically interacts with PAK3 (physical interaction). pull down, fibroblast, PMID 10866202; two hybrid, PMID 20936779; two hybrid, PMID 11157984
- NCK1 physically interacts with PAK3 (physical interaction). anti bait coimmunoprecipitation, endothelial cell, umbilical vein, PMID 11278553